Lipopolysaccharide biosynthesis protein wzzE (wzzE, b3785, UniProt P0AG00)

Organism: Escherichia coli K-12 MG1655
Location: Cell inner membrane; Multi-pass membrane protein
General function: Involved in lipopolysaccharide biosynthetic process
Specific function: Specific function unknown

Reactions
(enterobacterial common antigen)x2 undecaprenyl-diphosphate + Undecaprenyl-diphospho N-acetylglucosamine-N-acetylmannosaminuronate-N-acetamido-4,6-dideoxy-D-galactose => (enterobacterial common antigen)x3 undecaprenyl-diphosphate + Hydrogen ion + Undecaprenyl diphosphate
(enterobacterial common antigen)x3 undecaprenyl-diphosphate + Undecaprenyl-diphospho N-acetylglucosamine-N-acetylmannosaminuronate-N-acetamido-4,6-dideoxy-D-galactose => (enterobacterial common antigen)x4 undecaprenyl-diphosphate + Hydrogen ion + Undecaprenyl diphosphate

Metabolites
Hydrogen ion; Undecaprenyl diphosphate; Undecaprenyl-diphospho N-acetylglucosamine-N-acetylmannosaminuronate-N-acetamido-4,6-dideoxy-D-galactose

Gene Ontology
Component: cell part; membrane
Process: lipid biosynthetic process; lipid metabolic process; lipopolysaccharide biosynthetic process; metabolic process; primary metabolic process

References
PMID 9278503, PMID 15919996, PMID 1379743, PMID 16738553, PMID 1730666